Pathway figure: Model depicting how platinum drug therapy resistance in solid cancers involves direct glucocorticoid receptor activation and subsequent MAST1 activation
Paper: How the glucocorticoid receptor contributes to platinum-based therapy resistance in solid cancer. Dorien Clarisse, et al. Nat Commun. 2021;12:4959. PMC8367998, F1

Caption: The intracellular pathway established specifically upon cisplatin-resistance and in presence of glucocorticoids is presented. Glucocorticoids (black circle) activate the glucocorticoid receptor (GR), an intracellular receptor that, when bound to ligand, can translocate to the nucleus (pathway on the right-hand side). There, the glucocorticoid receptor regulates its target genes via different mechanisms, directly or indirectly, and in a cell-type specific manner. Depicted are likely mechanisms, but alternative mechanisms are not excluded. Generally, pro-apoptotic gene expression (e.g. Bim), cell cycle arrest and anti-inflammatory gene expression are promoted, while pro-inflammatory (NF-kB-dependent) gene expression and anti-apoptotic gene expression are dampened. Besides glucocorticoid receptor monomer and dimer-driven mechanisms, also other mechanisms have been described to account for the indicated gene profiles (not depicted here). Cisplatin-resistance involves binding of cisplatin to the glucocorticoid receptor at Cystein 622, followed by its nuclear accumulation and its ability to enhance gene and protein expression of MAST1 (pathway on the left-hand side). On its turn, MAST1 can block the pro-apoptotic Bim, hereby establishing cisplatin-resistance. Addition of the MAST1 inhibitor Lestaurtinib relieves the brake on Bim and may restore sensitivity to platinum-based drugs. Lestaurtinib does not seem to affect the capacity of the glucocorticoid receptor to regulate other typical target genes, including those involved in the relief of side effects (not depicted here). Abbreviations: GR, glucocorticoid receptor, GRE, glucocorticoid response element, MAST1, microtubule-associated Ser/Thr kinase, TFRE, transcription factor response element.
